Target: TMPRSS7
Organism: Homo sapiens
Identifier: Q7RTY8
Protein name: Transmembrane protease serine 7

Regulation collected from pathway and interaction resources:
AR (Androgen receptor) regulates transcription of TMPRSS7 [HTRIdb; PMID 20610535]

Intercellular roles and location: cell surface enzyme, cell surface peptidase, plasma membrane, transmembrane